Reactions of EC class 3.11.1 outside named pathways (BKMS-react)

1. phosphoenolpyruvate + H2O = pyruvate + phosphate
   enzyme: phosphonopyruvate hydrolase (EC 3.11.1.3)
   note: natural substrates
   ids: KEGG R00208; MetaCyc PHOSPHOENOLPYRUVATE-PHOSPHATASE-RXN; SABIO-RK 742; BRENDA BR48162